MNXR163584: sugiol,[reduced NADPH---hemoprotein reductase]:oxygen oxidoreductase (11-hydroxysugiol forming)

Reaction: [Reduced NADPH---hemoprotein reductase] + O2 + sugiol = [Oxidized NADPH---hemoprotein reductase] + 11-hydroxysugiol + H2O
Not balanced or not checked.
Compounds:
- [Reduced NADPH---hemoprotein reductase] (MNXM728239; keggC:C03024)
- O2 (MNXM735438; chebi:15379), O2, charge 0, SMILES O=O
- sugiol (MNXM745657; chebi:138961), C20H28O2, charge 0, SMILES CC(C)C1=CC2=C(C=C1O)[C@@]1(C)CCCC(C)(C)[C@@H]1CC2=O
- [Oxidized NADPH---hemoprotein reductase] (MNXM729103; keggC:C03161)
- 11-hydroxysugiol (MNXM745658; chebi:138962), C20H28O3, charge 0, SMILES CC(C)C1=CC2=C(C(O)=C1O)[C@@]1(C)CCCC(C)(C)[C@@H]1CC2=O
- H2O (WATER; mnx:WATER), H2O, charge 0, SMILES [H]O[H]
EC numbers: 1.14.14.60 (ferruginol monooxygenase)

The same reaction in each source database:
- KEGG R11988 (sugiol,[reduced NADPH---hemoprotein reductase]:oxygen oxidoreductase (11-hydroxysugiol forming)): Sugiol + [Reduced NADPH---hemoprotein reductase] + Oxygen <=> 11-Hydroxysugiol + [Oxidized NADPH---hemoprotein reductase] + H2O
